Pathway figure: Regulation of Pattern Recognition Receptors by the Apolipoprotein A-I Mimetic Peptide 4F
Paper: Regulation of Pattern Recognition Receptors by the Apolipoprotein A-I Mimetic Peptide 4F. C. Roger White, et al. Arterioscler Thromb Vasc Biol. ;32(11):2631-2639. PMC4083685, F6

Caption: LPS induces the recruitment of TLR4 to lipid rafts which forms a functional complex with CD14 leading to the activation of NF-κB. 4F treatment of cells disrupts lipid rafts thus preventing the formation of the TLR4-CD14 complex and activation of cells by LPS. LPS may still bind to phospholipids (PLs) in the membrane but due to disruption of the lipid rafts, a functional ligand-receptor complex formation is impaired.
